Pamatolol sulfate (USAN)
KEGG drug D05345

Properties
* Formula: (C16H26N2O4)2. H2SO4
* Exact mass: 718.3459
* Mol weight: 718.8558

Efficacy
* Antiarrhythmic, beta-Adrenergic receptor antagonist

Targets
* ADRB

Pathways of the targets
* Calcium signaling pathway (hsa04020)
* Neuroactive ligand-receptor interaction (hsa04080)
* Adrenergic signaling in cardiomyocytes (hsa04261)
* Salivary secretion (hsa04970)

Interactions
* Drug interaction

Class
* Cardiovascular agent
* DG01466  Adrenergic receptor antagonist
* DG01464  beta-Adrenergic receptor antagonist
* DG01461  beta1-Adrenergic receptor antagonist
* DG01462  beta2-Adrenergic receptor antagonist
* DG01463  beta3-Adrenergic receptor antagonist

Classification
* Target-based classification of drugs > G Protein-coupled receptors > Rhodopsin family > Adrenaline > ADRB

Cross-references
* CAS: 59954-01-7
* PubChem: 47207031
* ChEMBL: CHEMBL3989491
* LigandBox: D05345
* NIKKAJI: J365.023E
